# References for The Catenin (Catenin) Family (TC 8.A.160)

Abe, K. and M. Takeichi. (2008). EPLIN mediates linkage of the cadherin catenin complex to F-actin and stabilizes the circumferential actin belt. Proc. Natl. Acad. Sci. USA 105: 13-19.
Akiyama, H., J.P. Lyons, Y. Mori-Akiyama, X. Yang, R. Zhang, Z. Zhang, J.M. Deng, M.M. Taketo, T. Nakamura, R.R. Behringer, P.D. McCrea, and B. de Crombrugghe. (2004). Interactions between Sox9 and β-catenin control chondrocyte differentiation. Genes Dev. 18: 1072-1087.
Angelico, G., A. Ieni, R. Caltabiano, A. Santoro, F. Inzani, S. Spadola, G. Tuccari, A. Macrì, and G.F. Zannoni. (2021). Evaluation of Beta-Catenin Subcellular Localization and Water Channel Protein AQP1 Expression as Predictive Markers of Chemo-Resistance in Ovarian High-Grade Serous Carcinoma: Comparative Study between Preoperative Peritoneal Biopsies and Surgical Samples. Diagnostics (Basel) 11:.
Daniel, J.M. and A.B. Reynolds. (1999). The catenin p120(ctn) interacts with Kaiso, a novel BTB/POZ domain zinc finger transcription factor. Mol. Cell Biol. 19: 3614-3623.
Davis, M.A., R.C. Ireton, and A.B. Reynolds. (2003). A core function for p120-catenin in cadherin turnover. J. Cell Biol. 163: 525-534.
Fidler, L.M., G.J. Wilson, F. Liu, X. Cui, S.W. Scherer, G.P. Taylor, and R.M. Hamilton. (2009). Abnormal connexin43 in arrhythmogenic right ventricular cardiomyopathy caused by plakophilin-2 mutations. J Cell Mol Med 13: 4219-4228.
Furukawa, M., Y.J. He, C. Borchers, and Y. Xiong. (2003). Targeting of protein ubiquitination by BTB-Cullin 3-Roc1 ubiquitin ligases. Nat. Cell Biol. 5: 1001-1007.
Harwood, M.C., A.J. Dupzyk, T. Inoue, D. DiMaio, and B. Tsai. (2020). p120 catenin recruits HPV to γ-secretase to promote virus infection. PLoS Pathog 16: e1008946.
Hoorn, E.J. and J.H.F. de Baaij. (2022). Chloride-sensitive signaling turns the potassium switch on. Kidney Int 102: 956-958.
Hosking, C.R., F. Ulloa, C. Hogan, E.C. Ferber, A. Figueroa, K. Gevaert, W. Birchmeier, J. Briscoe, and Y. Fujita. (2007). The transcriptional repressor Glis2 is a novel binding partner for p120 catenin. Mol. Biol. Cell 18: 1918-1927.
Ishiyama, N., S.H. Lee, S. Liu, G.Y. Li, M.J. Smith, L.F. Reichardt, and M. Ikura. (2010). Dynamic and static interactions between p120 catenin and E-cadherin regulate the stability of cell-cell adhesion. Cell 141: 117-128.
Jiang, S., H.K. Avraham, S.Y. Park, T.A. Kim, X. Bu, S. Seng, and S. Avraham. (2005). Process elongation of oligodendrocytes is promoted by the Kelch-related actin-binding protein Mayven. J Neurochem 92: 1191-1203.
Kim, S., H.I. Choi, H.J. Ryu, J.H. Park, M.D. Kim, and S.Y. Kim. (2004). ARIA, an Arabidopsis arm repeat protein interacting with a transcriptional regulator of abscisic acid-responsive gene expression, is a novel abscisic acid signaling component. Plant Physiol. 136: 3639-3648.
Locascio, A., E. Montoliu-Silvestre, M. Nieves-Cordones, S. Petsch, A. Fuchs, C. Bou, A. Navarro-Martínez, R. Porcel, N. Andrés-Colás, F. Rubio, J.M. Mulet, and L. Yenush. (2025). ROOT PHOTOTROPISM 2 (RPT2) is a KAT1 potassium channel regulator required for its accumulation. Plant Physiol. Biochem 224: 109922.
Matthews, P.M., A. Pinggera, D. Kampjut, and I.H. Greger. (2021). Biology of AMPA receptor interacting proteins - From biogenesis to synaptic plasticity. Neuropharmacology 197: 108709.
Ohta, A., F.R. Schumacher, Y. Mehellou, C. Johnson, A. Knebel, T.J. Macartney, N.T. Wood, D.R. Alessi, and T. Kurz. (2013). The CUL3-KLHL3 E3 ligase complex mutated in Gordon''s hypertension syndrome interacts with and ubiquitylates WNK isoforms: disease-causing mutations in KLHL3 and WNK4 disrupt interaction. Biochem. J. 451: 111-122.
Todorovic, V., J.L. Koetsier, L.M. Godsel, and K.J. Green. (2014). Plakophilin 3 mediates Rap1-dependent desmosome assembly and adherens junction maturation. Mol. Biol. Cell 25: 3749-3764.
van Opbergen, C.J.M., L.K. Gutierrez, G. Bertoli, M. Zhang, S. Boyce, Y. Deng, M. Cammer, F.X. Liang, and M. Delmar. (2025). Exercise-induced dysregulation of the adrenergic response in a mouse model of PKP2-arrhythmogenic cardiomyopathy. Heart Rhythm. [Epub: Ahead of Print]
Wu, G. and J.B. Peng. (2013). Disease-causing mutations in KLHL3 impair its effect on WNK4 degradation. FEBS Lett. 587: 1717-1722.
Yamada, S., S. Pokutta, F. Drees, W.I. Weis, and W.J. Nelson. (2005). Deconstructing the cadherin-catenin-actin complex. Cell 123: 889-901.